A compound

Properties
* Formula: C42H47N3O25
* Exact mass: 993.2499
* Mol weight: 993.83

Reactions
* UDP-glucose + Monoglucosyl-enterobactin <=> UDP + this compound (R12470, EC 2.4.1.369)
* UDP-glucose + this compound <=> UDP + Triglucosyl-enterobactin (R12471, EC 2.4.1.369)
* this compound + H2O <=> Diglucosyl-(2,3-dihydroxybenzoylserine)3 (R12475, EC 3.1.1.107)

Name of this compound: Diglucosyl-enterobactin
KEGG compound C22181
Also called: Salmochelin S4

Cross-references
* PubChem: 405226372
